One subsystem of iPC815, a genome-scale metabolic model of Yersinia pestis CO92: 20 reactions and 21 genes.

reaction | equation | compartment | EC | gene rule | PMID
Arginyl-tRNA synthetase | L-Arginine + ATP + TRNA(Arg) → AMP + L-Arginyl-tRNA(Arg) + Diphosphate | cytosol | 6.1.1.19 | argS [YPO2046] | -
Asparaginyl-tRNA synthetase | L-Asparagine + ATP + TRNA Asn → AMP + L-Asparaginyl-tRNA(Asn) + Diphosphate | cytosol | 6.1.1.22 | asnS [YPO1412] | -
Alanyl-tRNA synthetase | L-Alanine + ATP + TRNA(Ala) → L-Alanyl-tRNA(Ala) + AMP + Diphosphate | cytosol | 6.1.1.7 | alaS [YPO3305] | -
Aspartyl-tRNA synthetase | L-Aspartate + ATP + TRNA(Asp) → AMP + L-Aspartyl-tRNA(Asp) + Diphosphate | cytosol | 6.1.1.12, 6.1.1.23 | aspS [YPO2053] | -
Cysteinyl-tRNA synthetase | ATP + L-Cysteine + TRNA(Cys) → AMP + L-Cysteinyl-tRNA(Cys) + Diphosphate | cytosol | 6.1.1.16, 6.1.1.15 | cysS [YPO3073] | -
Glutaminyl-tRNA synthetase | ATP + L-Glutamine + TRNA(Gln) → AMP + L-Glutaminyl-tRNA(Gln) + Diphosphate | cytosol | 6.1.1.18 | glnS [YPO2630] | -
Glycyl-tRNA synthetase | ATP + Glycine + TRNA(Gly) → AMP + Glycyl-tRNA(Gly) + Diphosphate | cytosol | 6.1.1.14 | glyS [YPO4071] and glyQ [YPO4072] | -
Histidyl-tRNA synthetase | ATP + L-Histidine + TRNA(His) → AMP + L-Histidyl-tRNA(His) + Diphosphate | cytosol | 6.1.1.21 | hisS [YPO2878] | -
Isoleucyl-tRNA synthetase | ATP + L-Isoleucine + TRNA(Ile) → AMP + L-Isoleucyl-tRNA(Ile) + Diphosphate | cytosol | 6.1.1.5 | ileS [YPO0475] | -
Leucyl-tRNA synthetase | ATP + L-Leucine + TRNA(Leu) → AMP + L-Leucyl-tRNA(Leu) + Diphosphate | cytosol | 6.1.1.4 | leuS [YPO2610] | -
Lysyl-tRNA synthetase | ATP + L-Lysine + TRNA(Lys) → AMP + L-Lysine-tRNA (Lys) + Diphosphate | cytosol | 6.1.1.6 | lysS [YPO0888] | -
Methionyl-tRNA synthetase | ATP + L-Methionine + TRNA(Met) → AMP + L-Methionyl-tRNA (Met) + Diphosphate | cytosol | 6.1.1.10 | metG [YPO1522] | -
Methionyl-tRNA formyltransferase | 10-Formyltetrahydrofolate + L-Methionyl-tRNA (Met) → N-Formylmethionyl-tRNA + H+ + 5,6,7,8-Tetrahydrofolate | cytosol | 2.1.2.9 | fmt [YPO0241] | -
Prolyl-tRNA synthetase | ATP + L-Proline + TRNA(Pro) → AMP + Diphosphate + L-Prolyl-tRNA(Pro) | cytosol | 6.1.1.15 | proS [YPO1068] | -
Seryl-tRNA synthetase | ATP + L-Serine + TRNA(Ser) → AMP + Diphosphate + L-Seryl-tRNA(Ser) | cytosol | 6.1.1.11 | serS [YPO1379] | -
Seryl-tRNA synthetase (selenocystein) | ATP + L-Serine + TRNA(SeCys) → AMP + Diphosphate + L-Seryl-tRNA(Sec) | cytosol | 6.1.1.11 | serS [YPO1379] | -
Selenocysteine synthase | Selenophosphate + L-Seryl-tRNA(Sec) → H+ + Phosphate + L-Selenocysteinyl-tRNA(Sec) | cytosol | 2.9.1.1 | selA [YPO4054] | -
Threonyl-tRNA synthetase | ATP + L-Threonine + TRNA(Thr) → AMP + Diphosphate + L-Threonyl-tRNA(Thr) | cytosol | 6.1.1.3 | thrS [YPO2433] | -
Tryptophanyl-tRNA synthetase | ATP + TRNA(Trp) + L-Tryptophan → AMP + Diphosphate + L-Tryptophanyl-tRNA(Trp) | cytosol | 6.1.1.2 | trpS [YPO0157] | -
Phenylalanyl-tRNA synthetase | ATP + L-Phenylalanine + TRNA(Phe) → AMP + L-Phenylalanyl-tRNA(Phe) + Diphosphate | cytosol | 6.1.1.20 | pheT [YPO2428] and pheS [YPO2429] | -

Subsystem: tRNA Charging